Pathway figure: Resveratrol downregulates miR-31 to promote T regulatory cells during prevention of TNBS-induced colitis
Paper: Resveratrol downregulates miR-31 to promote T regulatory cells during prevention of TNBS-induced colitis. Haider Rasheed Alrafas, et al. Mol Nutr Food Res. ;64(1):e1900633-e1900633. PMC6940522, F5
Text mining of the figure suggests these Homo sapiens genes: SOCS1, LTBP1, SOCS3

Caption: TNBS disease and treatment with resveratrol were performed as described in legend. 260 significantly altered miRs between TNBS+Res vs. TNBS+Veh noted in legend were subjected to Ingenuity Pathway Analysis (IPA). Depicted is an IPA-generated interaction chart showing significantly altered miRs targeting factors associated with anti-inflammatory T cell responses. Green colors represent downregulated miRs and Red colors represent upregulated miRs. The calculated fold changes between TNBS+Res and TNBS+Veh groups are depicted below each included miR. Purple arrows indicate predicted, highly predicted, and experimentally-proven interactions of the miR with target mRNA shown.
